Model_PRRX1_EMT (GINsim logical model, repository danersilveira/PRRX1_EMT_model)

Dynamics of PRRX1 during TGF-β signaling: A computational study of the epithelial-mesenchymal transition

Daner A. Silveira [1,2,*],  Shantanu Gupta [3],  Gabriel Vitorello Soares [4], André Tesainer Brunetto [1,2], José Carlos Merino Mombach [4], Marialva Sinigaglia [1,2]

1 Children’s Cancer Institute, Porto Alegre, RS, Brazil; 2 National Science and Technology Institute for Children’s Cancer Biology and Pediatric Oncology –    INCT BioOncoPed, Brazil; 3 Bioinformatics Multidisciplinary Environment-BioME – Digital Metropole Institute, Federal University of Rio Grande do Norte, Natal 59076550, RN, Brazil; 4 Universidade Federal de Santa Maria, Santa Maria, RS, Brazil


Species
- Ex_TGFB: levels 0-1; fixed
- TGFB: levels 0-1
- miR_200: levels 0-1
- miR_34: levels 0-1
- SNAI1: levels 0-1
- PRRX1: levels 0-1
- miR_15f: levels 0-1
- ZEB1: levels 0-1
- SNAI2: levels 0-1
- PITX2: levels 0-1
- Beta_catenin: levels 0-1
- TCF_LEF: levels 0-1
- EMT: levels 0-3

Logical rules
- TGFB: level 1 if not miR_200; otherwise 0
   inputs: miR_200 (inhibits)
- miR_200: level 1 if (not SNAI1 or not ZEB1 or not SNAI2) and PITX2; otherwise 0
   inputs: SNAI1 (inhibits), SNAI2 (inhibits), PITX2 (activates), ZEB1 (inhibits)
- miR_34: level 1 if not SNAI1 and not ZEB1; otherwise 0
   inputs: SNAI1 (inhibits), ZEB1 (inhibits)
- SNAI1: level 1 if (TGFB or not SNAI1 or Ex_TGFB) and not miR_34 and not miR_15f; otherwise 0
   inputs: SNAI1 (inhibits), miR_34 (inhibits), TGFB (activates), Ex_TGFB (activates), miR_15f (inhibits)
- PRRX1: level 1 if (PRRX1 or Ex_TGFB or TGFB) and not SNAI1; otherwise 0
   inputs: PRRX1 (activates), SNAI1 (inhibits), TGFB (activates), Ex_TGFB (activates)
- miR_15f: level 1 if PRRX1; otherwise 0
   inputs: PRRX1 (activates)
- ZEB1: level 1 if not miR_200 and (ZEB1 or SNAI1 or SNAI2); otherwise 0
   inputs: SNAI1 (activates), SNAI2 (activates), miR_200 (inhibits), ZEB1 (activates)
- SNAI2: level 1 if (TCF_LEF or SNAI2) and not miR_200; otherwise 0
   inputs: TCF_LEF (activates), SNAI2 (activates), miR_200 (inhibits)
- PITX2: level 1 if not PRRX1; otherwise 0
   inputs: PRRX1 (inhibits)
- Beta_catenin: level 1 if not miR_200; otherwise 0
   inputs: miR_200 (inhibits)
- TCF_LEF: level 1 if Beta_catenin; otherwise 0
   inputs: Beta_catenin (activates)
- EMT: level 3 if SNAI1 and ZEB1 and SNAI2; level 2 if SNAI1 and ZEB1 and not SNAI2; level 2 if not SNAI1 and ZEB1 and SNAI2; level 2 if SNAI1 and not ZEB1 and SNAI2; level 1 if SNAI1 and not ZEB1 and not SNAI2; level 1 if not SNAI1 and ZEB1 and not SNAI2; level 1 if not SNAI1 and not ZEB1 and SNAI2; otherwise 0
   inputs: SNAI1 (activates), SNAI2 (activates), ZEB1 (activates)